GGH (Homo sapiens): relations recorded in KEGG
The pairs below are inferred automatically from reactions and complexes. Any citations are for those, not for the pair itself.

GGH catalyses a step that precedes the step catalysed by AASS; ABAT; ACY1; AGXT; ALDH18A1; ALDH4A1; AMT; ATIC; BCAT2; BHMT; EARS2; FTCD; GAD1; GAD2; GART; GCLM; GFPT1; GGT5; GLS; GLUD2; GLUL; GMPS; GNPDA2; GOT2; IL4I1.
GGH catalyses a step that precedes the step catalysed by KYAT1; MTHFD1; MTHFD1L; MTR; NADSYN1; NAGS; OAT; PFAS; PSAT1; SHMT1; TAT.